# GLYR1 (glyoxylate reductase 1 homolog)

Organism: Homo sapiens
Source: CollecTRI2
Regulator class: DNA-binding transcription factor
Content: signed links from curated resources and from text mining of abstracts (ExTRI2); counts in brackets are statements of an increase or a decrease

Activated targets (4):
- ATF2 (activating transcription factor 2): ExTRI2; PMID 16352664
- NANOG (Nanog homeobox): ExTRI2; PMID 33676077
- MAPK14 (mitogen-activated protein kinase 14): ExTRI2 (2 up, 0 down); PMID 16352664
- RIF1 (replication timing regulatory factor 1): ExTRI2; PMID 33676077

Repressed targets (1):
- CDKN1A (cyclin dependent kinase inhibitor 1A): ExTRI2; PMID 32370786
